Caption: Summary of edn1 promoter regulation. A) cis-acting elements of the edn1 promoter are shown along with the known regulatory pathways and factors that mediate edn1 gene activity. Although many of these signaling pathways are known to overlap, only the factors documented in the signal transduction pathway leading from the given stimulus to the edn1 gene are shown. Nucleotide positions are numbered relative to the primary transcriptional start site and correspond to the human edn1 gene (NCBI accession no. NC_000006). Signals that increase or decrease edn1 are shown in green and red, respectively. Akt, protein kinase B; AP-1, activator protein-1; ALK5, activin receptor-like kinase 5; ERK1/2, extracellular signal-regulated kinase 1/2; FOXO1, forkhead box O1; GR, glucocorticoid receptor; GSK3β, glycogen synthase kinase 3β; HIF-1, hypoxia inducible factor-1; IκB, inhibitor of κB; IKK, IκB kinase; JNK, c-Jun N-terminal kinase; MAPK, mitogen activate protein kinase; MR, mineralocorticoid receptor; NADPH, nicotinamide adenine dinucleotide phosphate; Per1, period 1; PI3K, phosphoinositide 3-kinase; PKC, protein kinase C; TAFs, TATA associated factors; TBP, TATA binding protein; TGFβ, transforming growth factor β; TNF-α, tumor necrosis factor α; RNA pol, RNA polymerase; RhoA, Ras homology kinase A; Smad, mothers against decapentaplegic homologue; Vezf1, vascular endothelial zinc finger binding protein f1. B) Alignment of the edn1 proximal promoter from Homo sapiens, Pan troglodytes, Macaca mulatta, Bos taurus, Equus caballus, Canis familiaris, Sus scrofa, Rattus norvegicus, and Mus musculus. Alignment logo was created using WebLogo software (). Overall height of each nucleotide indicates the relative conservation at that position measured in bits, with 2.0 bits representing 100% conservation in all 9 species analyzed.
Paper: Endothelin-1 gene regulation. Lisa R. Stow, et al. FASEB J. 2011 Jan;25(1):16-28. PMC3005421, F3
Pathway figure: Summary of edn1 promoter regulation
